Pathway figure: Mathematical Model for MicroRNA in Lung Cancer
Paper: A Mathematical Model for MicroRNA in Lung Cancer. Hye-Won Kang, et al. PLoS One. 2013;8(1):e53663. PMC3554769, Figure 1
Automatic matches of the figure's words to Homo sapiens gene names (unchecked): MYC, HMGA2, CDH1

Caption: A pathway from EGF-EGFR complex to MMP, which includes miR-9 and let-7, is given in (A) and a simplified pathway is shown in (B).
